MNXR159437: Lysophosphatidylethanolamine hydrolase (20:5(5Z,8Z,11Z,14Z,17Z))

Reaction: 1-20:5(5Z,8Z,11Z,14Z,17Z)-2-lysophosphatidylethanolamine (MNXM1091657) + H2O (WATER) = glycerophosphatidylethanolamine (MNXM1364224) + (5Z,8Z,11Z,14Z,17Z)-eicosapentaenoate (MNXM727959)
Not balanced or not checked.
Compounds:
- 1-20:5(5Z,8Z,11Z,14Z,17Z)-2-lysophosphatidylethanolamine (MNXM1091657; biggM:1agpe205)
- H2O (WATER; mnx:WATER), H2O, charge 0, SMILES [H]O[H]
- glycerophosphatidylethanolamine (MNXM1364224; chebi:52330), C5H14NO6P, charge 0, SMILES NCCOP(=O)(O)OCC(O)CO
- (5Z,8Z,11Z,14Z,17Z)-eicosapentaenoate (MNXM727959; chebi:58562), C20H29O2, charge -1, SMILES CC/C=C\C/C=C\C/C=C\C/C=C\C/C=C\CCCC(=O)[O-]

The same reaction in each source database:
- BiGG LPEH2055Z8Z11Z14Z17Z_sn1_c (Lysophosphatidylethanolamine hydrolase (20:5(5Z,8Z,11Z,14Z,17Z))): Sn-Glycero-3-phosphoethanolamine + H+ + Timnodonic acid C20:5, n-3 = H2O H2O + 1-20:5(5Z,8Z,11Z,14Z,17Z)-2-lysophosphatidylethanolamine
